MCCD1
Organism: Homo sapiens
Identifier: P59942
Protein name: Mitochondrial coiled-coil domain protein 1

Regulation collected from pathway and interaction resources:
FOXP3 (Forkhead box protein P3) regulates transcription of MCCD1 [HTRIdb; PMID 20554955]

Intercellular roles and location: intracellular